Organism: Homo sapiens

Ligands in cell-cell communication lists:
GAS6 (Growth arrest-specific protein 6): listed by Baccin 2019 (via LIANA), CellChatDB (via LIANA), CellChatDB v2, CellPhoneDB (via LIANA), CellPhoneDB v5, CellTalkDB, Cellinker (via LIANA), ConnectomeDB2025, EMBRACE (via LIANA), Guide to Pharmacology (via LIANA), HPMR (via LIANA), ICELLNET (via LIANA), ICELLNET v2, LIANA consensus, LRdb, NicheNet v1, NicheNet v2, OmniPath ligrecextra, Ramilowski 2015, Raredon 2019, connectomeDB2020, iTALK; GAS signalling; secreted signaling; Signaling by Growth arrest; ligand-receptor; secreted ligand; literature supported; stimulation; Cell-cell adhesion; PMID 27801848, 9160883, 8939948, 25074926, 23331499
ZP3 (Zona pellucida sperm-binding protein 3): listed by Baccin 2019 (via LIANA), Cellinker (via LIANA), EMBRACE (via LIANA), LIANA consensus, LRdb, NicheNet v1, NicheNet v2, OmniPath ligrecextra, Ramilowski 2015, connectomeDB2020, iTALK; secreted ligand; literature supported; PMID 7541556
PROS1 (Vitamin K-dependent protein S): listed by CellChatDB v2, CellTalkDB, ConnectomeDB2025, ICELLNET v2, LIANA consensus, NicheNet v1, NicheNet v2, connectomeDB2020; PROS signalling; secreted signaling; secreted ligand; predicted; PMID 34631419, 25568918, 25624460, 25074926
PMCH (Pro-MCH): listed by CellChatDB (via LIANA), CellChatDB v2, Cellinker (via LIANA), LIANA consensus, NicheNet v2; PMCH signalling; secreted signaling; PMID 30501104
LGALS3 (Galectin-3): listed by CellPhoneDB v5, ConnectomeDB2025, OmniPath ligrecextra; Signaling by Galectin; ligand-receptor; PMID 35711472
TUB (Tubby protein homolog): listed by CellChatDB v2, ConnectomeDB2025; TULP signalling; secreted signaling; inferred from the human pair; PMID 20978475, 20978472
TULP1 (Tubby-related protein 1): listed by CellChatDB v2, ConnectomeDB2025; TULP signalling; secreted signaling; inferred from the human pair; PMID 20978474, 20978472
24-Epibrassinolide: listed by MetaLinksDB; metabolite binding; score 339
ADP: listed by MetaLinksDB; metabolite binding; score 979
Calcium: listed by MetaLinksDB; metabolite binding; score 800
Chloride ion: listed by MetaLinksDB; metabolite binding; score 800
Fumaric acid: listed by MetaLinksDB; metabolite binding; score 428
Glycerol: listed by MetaLinksDB; metabolite binding; score 816
L-2,4-diaminobutyric acid: listed by MetaLinksDB; metabolite binding; score 428
POMZP3 (POM121 and ZP3 fusion protein): listed by NicheNet v2
Sodium: listed by MetaLinksDB; metabolite binding; score 800
Sunitinib: listed by MetaLinksDB; metabolite binding; score 874; metabolite inhibition
beta-Sitostenone: listed by MetaLinksDB; metabolite binding; score 428

Receptor: MERTK
Protein name: Tyrosine-protein kinase Mer